alpha-Glucosidase inhibitor
KEGG drug group DG01663

Class:
  Antidiabetic agent
  DG02044  Hypoglycemic agent

Members:
  D00216  Acarbose (JAN/USAN/INN)  <JP/US>
  D00625  Miglitol (JP19/USAN/INN)  <JP/US>
  D01665  Voglibose (JP19/USAN/INN)  <JP>
  Duvoglustat
  D09605  Duvoglustat (USAN/INN)
  D09606  Duvoglustat hydrochloride (USAN)
  D03342  Camiglibose (USAN)
  D09779  Emiglitate (JAN/INN)

Comment:
  ATC code: A10BF
